Pathway figure: Schematic representation of Pi, Zn, and Fe homeostasis interactions in plants
Paper: Interactions Between Phosphorus, Zinc, and Iron Homeostasis in Nonmycorrhizal and Mycorrhizal Plants. Xianan Xie, et al. Front Plant Sci. 2019;10:1172. PMC6775243, F3
Text mining of the figure suggests these Homo sapiens genes: SLC39A2, SLC15A4, AIF1, SLC39A4, PLEKHB1

Caption: Schematic representation of Pi, Zn, and Fe homeostasis interactions in plants. The cross-talks between phosphate (Pi), zinc (Zn), and iron (Fe) nutrients are shown at the physiological level by two-way arrows. For the molecular bases of the Pi–Zn–Fe cross-talks, the PHR1 acts as a potential integrator of Pi, Zn, and Fe nutrient signals in plants. Firstly, the PHR1 was defined as a key regulator of the expression of Pi transporters PHT1 and PHO1; H1 through the PHR1–miR399–PHO2 pathway (see ). Secondly, ZIP2 and ZIP4 genes, belonging to plant ZIP gene family, are transcriptionally induced via the activated PHR1 transcription factor binding to the P1BS (GNATATNC) sequences found in the promoter regions of their genes. Under Zn sufficiency, the bZIP19/23 transcription factors are inactivated, and bZIP19/23-mediated Zn regulatory pathways repress the plant ZIP gene family transporters in order to regulate Zn homeostasis. On the other hand, PHO1;H3, which is transcriptionally down-regulated by high Zn supply, and the PHR1 and PHO1 proteins contribute to the Pi–Zn nutrient homeostasis cross-talk. In addition, the transcriptional activation of some genes involved in maintaining Fe homeostasis is also shown to be PHR1-dependent manner, including the FER1 gene encoding the Fe storage protein ferritin, and the PHO1;1 gene encoding Pi transporter. The arrows and flat-ended lines indicate the positive and negative interactions, respectively.
